Pathway: proteasomal Pup-dependent pathway
Organism: Nocardioides sp. (strain ATCC BAA-499 / JS614)

Class: Protein degradation

Member: Proteasome-associated ATPase, gene arc (Noca_2639), UniProt A1SK07
  Function: ATPase which is responsible for recognizing, binding, unfolding and translocation of pupylated proteins into the bacterial 20S proteasome core particle. May be essential for opening the gate of the 20S proteasome via an interaction with its C-terminus, thereby allowing substrate entry and access to the site of proteolysis. Thus, the C-termini of the proteasomal ATPase may function like a 'key in a lock' to induce gate opening and therefore regulate proteolysis.
  Evidence for the pathway: by sequence model
Member: Pup--protein ligase, gene pafA (Noca_2648), UniProt A1SK16, EC 6.3.1.19
  ATP + [prokaryotic ubiquitin-like protein]-L-glutamate + [protein]-L-lysine = ADP + phosphate + N(6)-([prokaryotic ubiquitin-like protein]-gamma-L-glutamyl)-[protein]-L-lysine.
  Evidence for the pathway: by sequence model
Member: Proteasome subunit alpha, gene prcA (Noca_2646), UniProt A1SK14
  Regulation: The formation of the proteasomal ATPase ARC-20S proteasome complex, likely via the docking of the C-termini of ARC into the intersubunit pockets in the alpha-rings, may trigger opening of the gate for substrate entry. Interconversion between the open-gate and close-gate conformations leads to a dynamic regulation of the 20S proteasome proteolysis activity.
  Location: Cytoplasm
  Function: Component of the proteasome core, a large protease complex with broad specificity involved in protein degradation.
  Evidence for the pathway: by sequence model
Member: Proteasome subunit beta, gene prcB (Noca_2645), UniProt A1SK13, EC 3.4.25.1
  Cleavage of peptide bonds with very broad specificity.
  Regulation: The formation of the proteasomal ATPase ARC-20S proteasome complex, likely via the docking of the C-termini of ARC into the intersubunit pockets in the alpha-rings, may trigger opening of the gate for substrate entry. Interconversion between the open-gate and close-gate conformations leads to a dynamic regulation of the 20S proteasome proteolysis activity.
  Location: Cytoplasm
  Evidence for the pathway: by sequence model
Member: Prokaryotic ubiquitin-like protein Pup, gene pup (Noca_2644), UniProt A1SK12
  Function: Protein modifier that is covalently attached to lysine residues of substrate proteins, thereby targeting them for proteasomal degradation. The tagging system is termed pupylation.
  Evidence for the pathway: by sequence model
